SynGO synapse annotation of Dgki
Organism: Mus musculus
Type: Gene Ontology causal activity model
Rationale: Figure 5 suggest that DGKι deficiency has a small effect on presynaptic release, with changes occurring at earlier developmental stages (2-5 weeks) and at particular inter-stimulus intervals. This increase in presynaptic release, although small, may partly contribute to the increase in synaptic transmission indicated in the input-output curve.. Experimental description: Materials and methods Animals DGKι-/- mice, which were generated using R1 ES cells and back-crossed with C57/BL6. WT littermates were used as controls in experiments for immunoblot analyses (Figure 4), autapses analyses (Figure 6), PPF measurements (Figures 8 and 9), and behavioural analyses (Figure 10).
Gene products: Dgki

Annotated activities:
1. activity of Dgki [field potential recording, knockout: PMID 21119615]
   part of: presynaptic modulation of chemical synaptic transmission (occurs in glutamatergic synapse (part of hippocampal formation)) [PMID 21119615]
2. activity of Dgki [field potential recording, knockout: PMID 21119615]
   part of: presynaptic modulation of chemical synaptic transmission (occurs in Schaffer collateral - CA1 synapse) [PMID 21119615]